# AlsR regulon

Organism: Bacillus amyloliquefaciens FZB42
Source: RegPrecise 3
Regulator type: Transcription factor
Regulation mode: repressor (activator)
Size: 3 genes in 2 operons
Method: comparative genomics reconstruction; positions are relative to the first gene's start codon

Regulated operons:
- alsS-alsD. Site: TTATTCGTGAAACATATTA at -126 (score 5.8). Genes: alsS (RBAM_033170): Acetolactate synthase, catabolic (EC 2.2.1.6); alsD (RBAM_033160): Alpha-acetolactate decarboxylase (EC 4.1.1.5).
- alsR. Site: TAATATGTTTCACGAATAA at -46 (score 5.8). Genes: alsR (RBAM_033180): Transcriptional regulator of alpha-acetolactate operon alsR.

Biological process: Acetoin production
Effector: Acetate
Regulator family: LysR
Regulator locus tag: RBAM_033180
Regulog: AlsR - Bacillales
